Valproic Acid
Caenorhabditis elegans, Comparative Toxicogenomics Database, MeSH D014635

Valproic Acid results in decreased expression of mRNA:
- ceh-14, ttx-1 (PMID 31862286)

Valproic Acid results in increased localization of protein:
- daf-16 (PMID 18248662)

Effects on cell and tissue processes:
- Valproic Acid affects dopamine metabolic process, in Body Regions (PMID 31862286)
- [Valproic Acid affects dopamine metabolic process] which results in decreased abundance of Dopamine, in Body Regions (PMID 31862286)
- Valproic Acid affects gamma-aminobutyric acid metabolic process, in Body Regions (PMID 31862286)
- [Valproic Acid affects gamma-aminobutyric acid metabolic process] which results in decreased abundance of gamma-Aminobutyric Acid, in Body Regions (PMID 31862286)
- CEH-14 protein affects the reaction [Valproic Acid results in decreased larval locomotory behavior], in Body Regions (PMID 31862286)
- TTX-1 protein affects the reaction [Valproic Acid results in decreased larval locomotory behavior], in Body Regions (PMID 31862286)
- Valproic Acid results in decreased larval locomotory behavior, in Body Regions (PMID 31862286)
- Valproic Acid affects neurotransmitter biosynthetic process, in Body Regions (PMID 31862286)
- [Valproic Acid affects neurotransmitter biosynthetic process] which results in decreased abundance of Dopamine, in Body Regions (PMID 31862286)
- [Valproic Acid affects neurotransmitter biosynthetic process] which results in decreased abundance of gamma-Aminobutyric Acid, in Body Regions (PMID 31862286)
- [Valproic Acid affects neurotransmitter biosynthetic process] which results in decreased abundance of Tryptophan, in Body Regions (PMID 31862286)
- [Valproic Acid affects neurotransmitter biosynthetic process] which results in decreased abundance of Tyramine, in Body Regions (PMID 31862286)
- [Valproic Acid affects neurotransmitter biosynthetic process] which results in decreased abundance of Tyrosine, in Body Regions (PMID 31862286)
- Valproic Acid results in increased reactive oxygen species biosynthetic process, in Body Regions, Intracellular Space (PMID 31862286)
- [Valproic Acid results in increased reactive oxygen species biosynthetic process] which results in increased abundance of Reactive Oxygen Species, in Body Regions, Intracellular Space (PMID 31862286)
- Valproic Acid affects tryptophan metabolic process, in Body Regions (PMID 31862286)
- [Valproic Acid affects tryptophan metabolic process] which results in decreased abundance of Tryptophan, in Body Regions (PMID 31862286)
- Valproic Acid affects tyrosine metabolic process, in Body Regions (PMID 31862286)
- [Valproic Acid affects tyrosine metabolic process] which results in decreased abundance of Tyrosine, in Body Regions (PMID 31862286)
